2,3,3',4,4'-pentachlorobiphenyl
Cricetulus griseus, Comparative Toxicogenomics Database, MeSH C067940

Effects on cell and tissue processes:
- [1-aminobenzotriazole results in decreased cellular response to organic cyclic compound] which results in decreased susceptibility to 2,3,3',4,4'-pentachlorobiphenyl, in Lung, Cell Line, Transformed (PMID 32199159)
